Abrilumab Drug Metabolism (SMP0129676)

Organism: Homo sapiens
Category: Metabolic

Compounds and other labels in the diagram:
Amino acids; Protein